Channels;SodiumChannels;Voltage_gated_ion_channels
Organism: Homo sapiens
Source: Almen2009, classes

Members (8):
SCN11A, SCN1A, SCN2A, SCN3A, SCN4A, SCN5A, SCN7A, SCN8A